Precursor Z
KEGG compound C18239
Also called: Cyclic pyranopterin monophosphate; Cyclic pyranopterin phosphate; cPMP

Properties:
Formula: C10H14N5O8P
Exact mass: 363.0580
Mol weight: 363.22

Reactions:
Precursor Z + 2 Thiocarboxy-[sulfur-carrier protein] <=> Molybdopterin + 2 Sulfur-carrier protein (R09395, EC 2.8.1.12)
(8S)-3',8-Cyclo-7,8-dihydroguanosine 5'-triphosphate + H2O <=> Precursor Z + Diphosphate (R11372, EC 4.6.1.17)

Pathways:
Folate biosynthesis (map00790)
Metabolic pathways (map01100)
Biosynthesis of cofactors (map01240)
Sulfur relay system (map04122)

Modules:
Molybdenum cofactor biosynthesis, GTP => molybdenum cofactor (M00880)

Networks:
Molybdenum cofactor biosynthesis (nt06025)

Cross-references:
PubChem: 103061421
ChEBI: 60210
KNApSAcK: C00019569
